1,3-diacyl-sn-glycerol (cpd40838) in ModelSEED biochemistry

formula C5H6O5R2, charge 0; SMILES *C(=O)OCC(O)COC(*)=O

ChEBI 77272

Formed in:
- a 1,2-diacyl-sn-glycero-3-phosphocholine + 3-acyl-sn-glycerol <=> a 1-acyl-sn-glycero-3-phosphocholine + 1,3-diacyl-sn-glycerol (rxn51034)
- 1-Acyl-sn-glycerols + a 1,2-diacyl-sn-glycero-3-phosphocholine <=> a 1-acyl-sn-glycero-3-phosphocholine + 1,3-diacyl-sn-glycerol (rxn51079)
- a 1,2-diacyl-sn-glycero-3-phosphoethanolamine + 3-acyl-sn-glycerol <=> a 1-acyl-sn-glycero-3-phosphoethanolamine + 1,3-diacyl-sn-glycerol (rxn51081)
- H2O + a triacyl-sn-glycerol <=> Carboxylic acid + 1,3-diacyl-sn-glycerol (rxn51782)
- 1-Acyl-sn-glycerols + a 1,2-diacyl-sn-glycero-3-phosphocholine <=> 1,3-diacyl-sn-glycerol + a monoacyl-sn-glycero-3-phosphocholine (rxn51923)
- a 1,2-diacyl-sn-glycero-3-phosphocholine + 3-acyl-sn-glycerol <=> 1,3-diacyl-sn-glycerol + a monoacyl-sn-glycero-3-phosphocholine (rxn51924)
Consumed in:
- H2O + 1,3-diacyl-sn-glycerol <=> Carboxylic acid + 1-Acyl-sn-glycerols (rxn50822)
- an acyl-CoA + 1,3-diacyl-sn-glycerol <=> CoA + a triacyl-sn-glycerol (rxn51074)
- 1-Acyl-sn-glycerols + 1,3-diacyl-sn-glycerol <=> Glycerol + a triacyl-sn-glycerol (rxn51078)
- H2O + 1,3-diacyl-sn-glycerol <=> Carboxylic acid + H+ + Diacylglycerides (rxn51094)